Causal activity model. Organism: Saccharomyces cerevisiae S288C.

1. sterol 24-C-methyltransferase activity, enabled by ERG6 [GO_REF:0000123]
   zymosterol + S-adenosyl-L-methionine zwitterion => hydron + fecosterol + S-adenosyl-L-homocysteine zwitterion [GO_REF:0000123]
   occurs in: cytosol [GO_REF:0000123]
   part of: ergosterol biosynthetic process [GO_REF:0000123]
   provides input for step 2 (ERG2 C-8 sterol isomerase activity) [GO_REF:0000123]
2. C-8 sterol isomerase activity, enabled by ERG2 [GO_REF:0000123]
   fecosterol => 9xi-episterol [GO_REF:0000123]
   occurs in: cytosol [GO_REF:0000123]
   part of: ergosterol biosynthetic process [GO_REF:0000123]
   provides input for step 3 (ERG3 delta7-sterol 5(6)-desaturase activity) [GO_REF:0000123]
3. delta7-sterol 5(6)-desaturase activity, enabled by ERG3 [GO_REF:0000123]
   hydron + dioxygen + 9xi-episterol + NADPH(4-) => water + ergosta-5,7,24(28)-trien-3beta-ol + NADP(3-) + water [GO_REF:0000123]
   occurs in: cytosol [GO_REF:0000123]
   part of: ergosterol biosynthetic process [GO_REF:0000123]
   provides input for step 4 (ERG5 activity) [GO_REF:0000123]
4. activity of ERG5 [GO_REF:0000123]
   hydron + dioxygen + ergosta-5,7,24(28)-trien-3beta-ol + NADPH(4-) => water + ergosta-5,7,22,24(28)-tetraen-3beta-ol + NADP(3-) + water [GO_REF:0000123]
   occurs in: cytosol [GO_REF:0000123]
   part of: ergosterol biosynthetic process [GO_REF:0000123]
   provides input for step 5 (ERG4 Delta24(24-1) sterol reductase activity) [GO_REF:0000123]
5. Delta24(24-1) sterol reductase activity, enabled by ERG4 [GO_REF:0000123]
   hydron + ergosta-5,7,22,24(28)-tetraen-3beta-ol + NADPH(4-) => ergosterol + NADP(3-) [GO_REF:0000123]
   occurs in: cytosol [GO_REF:0000123]
   part of: ergosterol biosynthetic process [GO_REF:0000123]

Gene products: ERG2, ERG3, ERG4, ERG5, ERG6

Model: ergosterol biosynthesis I